Complex: DRD3-GPR143 complex
Species: Homo sapiens
Database: CORUM
Description: A new interaction partner for DRD2 and DRD3 was identified, the orphan receptor G protein-coupled receptor 143 (GPR143), an atypical GPCR that plays multiple roles in pigment cells and is expressed in several regions of the brain. Previous studies demonstrated that pimozide, a DRD2 and DRD3 antagonist, also modulates activity of the orphan receptor GPR143. The DRs and GPR143 colocalize and interact at intracellular membranes. Co-expression of wildtype GPR143 resulted in a 57% and 67% decrease in DRD2 and DRD3 activity, respectively, as determined by beta-Arrestin recruitment assay. GPR143-DR dimerization may negatively modulate DR activity by changing affinity for dopamine or delaying delivery of the DRs to the plasma membrane (PMID: 34361094).
Functions: G protein-coupled receptor signaling pathway; G protein-coupled dopamine receptor signaling pathway
Cell line: COS7 cells
Purification: fluorescent resonance energy transfer; confocal microscopy
Reference: PMID 34361094

Subunits (2):
- GPR143 (G protein-coupled receptor 143): G-protein coupled receptor 143
- DRD3 (dopamine receptor D3): D(3) dopamine receptor
